hydroxyjasmonate sulfotransferase
Rhea reaction RHEA:52732

Enzyme classification: EC 2.8.2.39, hydroxyjasmonate sulfotransferase
Equation: an 11-hydroxyjasmonate + 3'-phosphoadenylyl sulfate = an 11-sulfojasmonate + adenosine 3',5'-bisphosphate + H(+)
Participants:
- an 11-hydroxyjasmonate [11-hydroxyjasmonate]: CHEBI:136812; formula C12H17O4, charge -1; SMILES CC(O)/C=C\CC1C(=O)CCC1CC(=O)[O-]
- 3'-phosphoadenylyl sulfate [3'-phosphonato-5'-adenylyl sulfate(4−)]: CHEBI:58339; formula C10H11N5O13P2S, charge -4; SMILES Nc1ncnc2c1ncn2[C@@H]1O[C@H](COP(=O)([O-])OS(=O)(=O)[O-])[C@@H](OP(=O)([O-])[O-])[C@H]1O
- an 11-sulfojasmonate [11-sulfojasmonate]: CHEBI:136813; formula C12H16O7S, charge -2; SMILES CC(/C=C\CC1C(=O)CCC1CC(=O)[O-])OS(=O)(=O)[O-]
- adenosine 3',5'-bisphosphate [adenosine 3',5'-bismonophosphate(4−)]: CHEBI:58343; formula C10H11N5O10P2, charge -4; SMILES Nc1ncnc2c1ncn2[C@@H]1O[C@H](COP(=O)([O-])[O-])[C@@H](OP(=O)([O-])[O-])[C@H]1O
- H(+) [hydron]: CHEBI:15378; formula H, charge 1; SMILES [H+]
Reaction SMILES (left to right): CC(O)/C=C\CC1C(=O)CCC1CC(=O)[O-].NC1=NC=NC2=C1N=CN2[C@@H]1O[C@H](COP(=O)([O-])OS(=O)(=O)[O-])[C@@H](OP(=O)([O-])[O-])[C@H]1O>>CC(/C=C\CC1C(=O)CCC1CC(=O)[O-])OS(=O)(=O)[O-].NC1=NC=NC2=C1N=CN2[C@@H]1O[C@H](COP(=O)([O-])[O-])[C@@H](OP(=O)([O-])[O-])[C@H]1O.[H+]
Status: approved, chemically balanced.
Gene Ontology function: GO:0080131 hydroxyjasmonate sulfotransferase activity
Cross-references: MetaCyc RXN-10453

Literature: PMID:12637544
